Reaction: 4-hydroxy-1-pyrroline-2-carboxylate (MNXM1992) + H(+) (MNXM1) + H2O (WATER) = 2-Oxo-4-hydroxy-5-aminovalerate (MNXM6731)
Mass and charge balanced.
Compounds:
- 4-hydroxy-1-pyrroline-2-carboxylate (MNXM1992; chebi:57745), C5H6NO3, charge -1, SMILES O=C([O-])C1=NCC(O)C1
- H(+) (MNXM1; mnx:PROTON), H, charge 1, SMILES [H+]
- H2O (WATER; mnx:WATER), H2O, charge 0, SMILES [H]O[H]
- 2-Oxo-4-hydroxy-5-aminovalerate (MNXM6731; chebi:1241), C5H9NO4, charge 0, SMILES NC[C@H](O)CC(=O)C(=O)O

The same reaction in each source database:
- KEGG: 1-Pyrroline-4-hydroxy-2-carboxylate + H2O <=> 2-Oxo-4-hydroxy-5-aminovalerate
- ModelSEED: H2O + H+ + 1-Pyrroline-4-hydroxy-2-carboxylate = 2-Oxo-4-hydroxy-5-aminovalerate

Names: R04446

Source identifiers: KEGG R04446, ModelSEED rxn03073
MetaNetX MNXR108891
